Ascl3 (MGI:MGI:1928820)
Organism: Mus musculus
Type: Gene Ontology causal activity model

Annotated activities:
- Ascl3 has DNA binding [direct assay: PMID 11784080]
- Ascl3 acts causally upstream of or within regulation of transcription by RNA polymerase II [direct assay: PMID 11784080]
- Ascl3 has protein binding; input Tcf3 [physical interaction: PMID 11784080]
Other statements:
- Ascl3 (located in nucleus) [direct assay: PMID 11784080]
- Ascl3 (part of transcription regulator complex) [physical interaction: PMID 11784080]